A lipid-related gene of Macaca mulatta (LIPID MAPS Proteome Database).

The entry described above is Mdga1, MAM domain containing glycosylphosphatidylinositol anchor 1 (Macaca mulatta).